# peptidase inhibitor 16
KEGG ortholog K20412
Symbol: PI16, CRISP9, CD364

## Functional classification
* KEGG Orthology (KO) > Brite Hierarchies > Protein families: signaling and cellular processes > CD molecules
* CD molecules > Proteins

## Genes in model organisms
* Homo sapiens (human): PI16
* Mus musculus (house mouse): Pi16
* Rattus norvegicus (rat): Pi16
* Danio rerio (zebrafish): 101883528

## References
* Reeves JR et al. Identification, purification and characterization of a novel human blood protein with binding affinity for prostate secretory protein of 94 amino acids. Biochem J 385:105-14 (2005) doi:10.1042/BJ20040290
